N(4)-hydroxycytidine
Chlorocebus aethiops, Comparative Toxicogenomics Database, MeSH C010737

Effects on cell and tissue processes:
- N(4)-hydroxycytidine results in increased base conversion or substitution editing, in Vero Cells (PMID 31578288)
- [N(4)-hydroxycytidine results in increased base conversion or substitution editing] which affects the susceptibility to N(4)-hydroxycytidine, in Vero Cells (PMID 31578288)
- N(4)-hydroxycytidine results in decreased viral genome replication, in Vero Cells (PMID 15074711)
- N(4)-hydroxycytidine results in decreased viral life cycle, in Vero Cells (PMID 17176632, 31578288)
